1 reaction in ModelSEED biochemistry, ordered through shared intermediates.

1. ATP + Adenosine <=> ADP + AMP + H+
  ATP:adenosine 5'-phosphotransferase, rxn00134; EC 2.7.1.20, 2.7.1.74; dG'0 -3.8 +/- 1.5 kcal/mol (dGPredictor)

Name of this MetaCyc pathway: adenine and adenosine salvage VI
Classes: Adenine and Adenosine Salvage; Purine Nucleotide Salvage; Purine Nucleotide Biosynthesis; Nucleoside and Nucleotide Biosynthesis
Contained in: superpathway of purine nucleotide salvage